Serine biosynthesis in Acetobacter fabarum
Subsystem of Ankrah2021 - Genome scale metabolic model of Drosophila gut microbe Acetobacter fabarum (BioModels MODEL2002040002), a genome-scale metabolic model of Acetobacter fabarum. It holds 5 reactions and 8 genes.

- H+ + Hydroxypyruvate + NADPH → (R)-Glycerate + NADP+ in the cytoplasm. Hydroxypyruvate reductase (NADPH) (EC 1.1.1.81), encoded by HK20_10760.
- ATP + (R)-Glycerate → 3-Phospho-D-glycerate + ADP + H+ in the cytoplasm. Glycerate kinase (EC 2.7.1.31), encoded by HK20_07465.
- 3-Phospho-D-glycerate + NAD+ → 3-Phosphohydroxypyruvate + H+ + NADH in the cytoplasm. Phosphoglycerate dehydrogenase (EC 1.1.1.95), encoded by HK20_01430 or HK20_05780 or HK20_06675 or HK20_10760.
- 3-Phosphohydroxypyruvate + L-Glutamate → 2-Oxoglutarate + O-Phospho-L-serine in the cytoplasm. Phosphoserine transaminase (EC 2.6.1.52), encoded by HK20_07240.
- H2O + O-Phospho-L-serine → Phosphate + L-Serine in the cytoplasm. Phosphoserine phosphatase (L-serine) (EC 3.1.3.3), encoded by HK20_12440 or HK20_12505.